guanylyl molybdenum cofactor biosynthesis (MetaCyc pathway; reactions matched in BKMS-react)

1. GTP + MoO2(OH)Dtpp-mP = diphosphate + MoO2(OH)Dtpp-mGDP
   enzyme: molybdenum cofactor guanylyltransferase (EC 2.7.7.77) [Escherichia coli K-12 mobA; Bacillus subtilis subsp. subtilis str. 168 mobA]
   note: natural substrates
   ids: MetaCyc RXN0-262; SABIO-RK 15315; BRENDA BR49476
Gene names in square brackets are Swiss-Prot proteins with that EC number.